Organism: Homo sapiens
Source: Almen2009, classes

Members (14):
- KCNK1, KCNK10, KCNK12, KCNK13, KCNK15, KCNK16, KCNK18, KCNK2, KCNK3, KCNK4, KCNK5, KCNK6, KCNK7, KCNK9

Category: Channels;Two-p_K_channels;Voltage_gated_ion_channels